Organism: Desulfovibrio desulfuricans G20
Source: RegPrecise 3
Regulator type: Transcription factor
Regulation mode: activator
Size: 17 genes in 8 operons
Method: comparative genomics reconstruction; positions are relative to the first gene's start codon

Regulated operons:
- flgB-flgC-fliE-fliF-fliG-fliH-fliI. Site: GGAACTTTTTTCC at -269 (score 4.3). Genes: flgB (Dde_0356): Flagellar basal-body rod protein FlgB; flgC (Dde_0355): Flagellar basal-body rod protein FlgC; fliE (Dde_0354): Flagellar hook-basal body complex protein FliE; fliF (Dde_0353): Flagellar M-ring protein FliF; fliG (Dde_0352): Flagellar motor switch protein FliG; fliH (Dde_0351): Flagellar assembly protein FliH; fliI (Dde_0350): flagellar protein export ATPase FliI.
- Dde_0288. Sites: GGCAAAGCTTGCC at -125 (score 4.1); GGAAAACCCTTCC at -26 (score 4). Genes: Dde_0288: hypothetical protein.
- fliK-flgD-flgE. Sites: GGAAACTTCTTCC at -109 (score 4.5); TGCAAGTTTTTCC at 1 (score 4.2). Genes: fliK (Dde_1713): Flagellar hook-length control protein FliK; flgD (Dde_1712): Flagellar basal-body rod modification protein FlgD; flgE (Dde_1711): Flagellar hook protein FlgE.
- Dde_1654. Sites: GGCAGAAACTACC at -180 (score 4); GGCAGAACATGCA at -53 (score 3.9). Genes: Dde_1654: hypothetical protein.
- flgE. Sites: GGCAACTTTTTCC at -199 (score 4.6); GGCATATTTTGCC at -55 (score 4.8). Genes: flgE (Dde_0298): Flagellar hook protein FlgE.
- fliD-fliS. Sites: GTAAAGTTCTGCC at -170 (score 3.8); GGAAAAAAATGCC at -26 (score 4.6). Genes: fliD (Dde_1120): Flagellar hook-associated protein FliD; fliS (Dde_1119): Flagellar biosynthesis protein FliS.
- Dde_1455. Site: GGTATTTTTTTCC at -119 (score 4). Genes: Dde_1455: Conserved hypothetical protein.
- flaB1. Sites: TGAAAAAAATTCC at -193 (score 4.1); GGAAAAAATGTCC at -138 (score 4). Genes: flaB1 (Dde_1709): Flagellin protein FlaA.

Regulon: DVU1063 regulon
Biological process: Motility
Regulator family: Fis
Regulator locus tag: Dde_1405
Regulog: DVU1063 - Desulfovibrionales
